# cbl regulon

Organism: Escherichia coli str. K-12 substr. MG1655
Source: Abasy Atlas

Activated targets (9):
- ssuE (b0937), NAD(P)H-dependent FMN reductase: strong evidence
- ssuD (b0935), alkanesulfonate monooxygenase, FMNH2-dependent: strong evidence
- tauA (b0365), taurine ABC transporter - periplasmic binding protein: strong evidence
- ssuA (b0936), aliphatic sulfonate ABC transporter - periplasmic binding protein: strong evidence
- tauD (b0368), taurine dioxygenase monomer: strong evidence
- ssuC (b0934), aliphatic sulfonate ABC transporter - membrane subunit: strong evidence
- ssuB (b0933), aliphatic sulfonate ABC transporter - ATP binding subunit: strong evidence
- tauC (b0367), taurine ABC transporter - membrane subunit: strong evidence
- tauB (b0366), taurine ABC transporter - ATP binding subunit: strong evidence

Regulator gene: b1987, DNA-binding transcriptional activator Cbl
